Regulator: GPER1 (G protein-coupled estrogen receptor 1)
Species: Homo sapiens
Database: CollecTRI2
Regulator class: DNA-binding transcription factor
Content: signed links from curated resources and from text mining of abstracts (ExTRI2); counts in brackets are statements of an increase or a decrease

Activated targets (168):
- NOX1: ExTRI2 (4 up, 0 down); PMID 27803283, 31518594, 28343901, 28285016
- CYP1A1: ExTRI2; PMID 26475489
- KISS1: ExTRI2; PMID 35158255
- PADI4: ExTRI2; PMID 30590021
- MIR144: ExTRI2 (2 up, 0 down); PMID 26030000, 35245871
- ACTA1: ExTRI2; PMID 32440148
- EDN1: ExTRI2 (5 up, 2 down); PMID 36733911, 32390531, 26880534, 29360846
- BGLAP: ExTRI2; PMID 31298483
- CD274: ExTRI2 (2 up, 1 down); PMID 37055842, 32376419
- MAPK1: ExTRI2 (9 up, 2 down); PMID 12446589, 21300668, 31545985, 22251451, 21673097, 11043579, 31737560, 24704272 and 1 more
- STAR: ExTRI2 (2 up, 0 down); PMID 37335164
- FSHR: ExTRI2; PMID 35158255
- CYP19A1: ExTRI2 (5 up, 0 down); PMID 24928526, 24481325, 19549922, 26453052
- GPR39: ExTRI2; PMID 34288802
- CYP11B2: ExTRI2 (2 up, 0 down); PMID 31125081
- MMP1: ExTRI2; PMID 32440148
- MORC2 (MORC family CW-type zinc finger 2): ExTRI2 (2 up, 0 down); PMID 32401166
- PRRT2: ExTRI2; PMID 24531808
- UTRN: ExTRI2 (2 up, 0 down); PMID 36584588
- IGF1: ExTRI2 (2 up, 0 down); PMID 27384677, 18845638
- FASN: ExTRI2; PMID 23135268, 31546233
- SEMA3A: ExTRI2; PMID 31632554
- GNRH1 (gonadotropin releasing hormone 1): ExTRI2 (3 up, 0 down); PMID 35158255, 24474947, 32039822, 19131510, 22940545, 19207808, 22654841, 20456608
- FGF21: ExTRI2; PMID 34229476
- TYR: ExTRI2 (2 up, 0 down); PMID 27378491
- MMP7: ExTRI2; PMID 32487604
- IGF1R: ExTRI2; PMID 29090346
- STAT3 (signal transducer and activator of transcription 3): ExTRI2 (2 up, 0 down); PMID 25200186, 28466560
- DGKA: ExTRI2; PMID 21802511
- ACE2: ExTRI2 (4 up, 0 down); PMID 37199538
- MATN2: ExTRI2; PMID 27384677
- ADRA2C (adrenoceptor alpha 2C): ExTRI2 (7 up, 0 down); PMID 37773889, 36438809
- KCNK2: ExTRI2; PMID 29883692
- CD44: ExTRI2; PMID 27163843
- BDNF: ExTRI2 (3 up, 0 down); PMID 24726471, 27407175, 25892506
- FN1: ExTRI2 (4 up, 0 down); PMID 19342448, 23772748
- ACHE: ExTRI2 (6 up, 0 down); PMID 29535608, 31034797
- BAX: ExTRI2 (5 up, 3 down); PMID 20969598, 22219213, 22306083, 21703280, 22332115, 27407175, 22319655, 22440937
- ADIPOQ: ExTRI2; PMID 31546233
- MMP9: ExTRI2 (10 up, 3 down); PMID 34803680, 23580092, 26526233, 27082459, 25784559, 26848992, 31468104, 32440148 and 2 more
- TNFAIP3: ExTRI2 (3 up, 0 down); PMID 32971159, 34288802
- CLDN5: ExTRI2; PMID 27311857
- WDR5: ExTRI2; PMID 33022573
- SLC9A1: ExTRI2; PMID 26646587
- HAMP: ExTRI2 (3 up, 0 down); PMID 22792339
- HIF1A: ExTRI2 (4 up, 0 down); PMID 24894716, 36400971, 27939762, 23950890
- OCLN (occludin): ExTRI2 (2 up, 0 down); PMID 27311857, 32303124
- ESR1: ExTRI2 (3 up, 4 down); PMID 27163843, 34575683, 27354813, 20197310, 17308128
- PRL: ExTRI2 (6 up, 0 down); PMID 19523168, 30400046, 21153164, 22354782
- SLC4A4 (solute carrier family 4 member 4): ExTRI2; PMID 26497404
- ECE2 (endothelin converting enzyme 2): ExTRI2 (2 up, 0 down); PMID 26880534
- CCL5: ExTRI2; PMID 21994003
- ITGB1: ExTRI2 (3 up, 0 down); PMID 25990368
- KLF2: ExTRI2 (2 up, 1 down); PMID 33875621, 34363795
- SRC: ExTRI2 (2 up, 0 down); PMID 25969534, 31468104, 31295444
- PJA1: ExTRI2; PMID 37712419
- TP53: ExTRI2 (3 up, 0 down); PMID 37035582, 27849354
- CAMK2A: ExTRI2; PMID 27608844
- BLOC1S1: ExTRI2; PMID 35245133
- AGER: ExTRI2; PMID 27072893
- NGF: ExTRI2; PMID 14632195
- HMGB1: ExTRI2 (6 up, 0 down); PMID 34182538
- PTK2: ExTRI2 (2 up, 0 down); PMID 30728047, 32325111
- SP7: ExTRI2; PMID 31298483
- SF1: ExTRI2; PMID 19549922
- ADCY1: ExTRI2; PMID 26281354
- LEP: ExTRI2; PMID 31546233
- YAP1: ExTRI2 (3 up, 0 down); PMID 34454425, 25893606, 34773076
- BSG: ExTRI2 (2 up, 0 down); PMID 23012390
- TJP1: ExTRI2; PMID 34718327
- FGF2: ExTRI2 (6 up, 0 down); PMID 36845134, 30866584, 33091936, 26804240
- RUNX2: ExTRI2 (4 up, 0 down); PMID 31298483, 26345541, 29391778, 28867067
- WNT3: ExTRI2; PMID 36503938
- NOS3: ExTRI2 (7 up, 0 down); PMID 34363795, 11029403, 28935720, 28440394, 32783656, 22679517, 25532911
- SIRT1: ExTRI2; PMID 26225773
- POMC: ExTRI2 (2 up, 0 down); PMID 33152456
- PRKCD: ExTRI2; PMID 19187465
- AKT1: ExTRI2 (11 up, 1 down); PMID 29382535, 22781117, 28440394, 32357920, 23545157, 35659445, 24726471, 32873626 and 2 more
- PTGES: ExTRI2; PMID 27072893
- SYN1: ExTRI2; PMID 8089581
- CA2 (carbonic anhydrase 2): ExTRI2; PMID 27006078, 30987657
- CCNA2: ExTRI2; PMID 24874276
- UCHL1: ExTRI2; PMID 36400971
- PFKFB3: ExTRI2 (4 up, 0 down); PMID 37778413, 28348059, 32757462, 33923905
- HBEGF: ExTRI2 (2 up, 0 down); PMID 31468104, 32487604
- AANAT: ExTRI2; PMID 37746893
- BECN1: ExTRI2 (3 up, 0 down); PMID 31949720
- VIM: ExTRI2 (2 up, 1 down); PMID 34021926, 33425895, 37890097
- ALPP: ExTRI2; PMID 29391778
- AHR: ExTRI2; PMID 26475489
- HMOX1: ExTRI2; PMID 35955435
- SMAD7: ExTRI2; PMID 35513634
- MITF: ExTRI2 (2 up, 0 down); PMID 27378491
- PCNA: ExTRI2; PMID 33137424
- ROCK2: ExTRI2 (2 up, 0 down); PMID 23641788
- HCN1: ExTRI2; PMID 30406178
- TWIST1: ExTRI2; PMID 33425895
- MAPKAP1: ExTRI2 (2 up, 0 down); PMID 32873626
- HLA-G: ExTRI2 (2 up, 1 down); PMID 25063027, 29845209
- PRKACA: ExTRI2; PMID 32401166
- GSTK1 (glutathione S-transferase kappa 1): ExTRI2; PMID 29758174
- SLC17A6: ExTRI2; PMID 32030797
- USP19: ExTRI2; PMID 32757462
- HES1: ExTRI2 (2 up, 0 down); PMID 24275097, 27384677
- DBH: ExTRI2; PMID 32599255
- PPARA: ExTRI2; PMID 35740412
- IL10: ExTRI2 (2 up, 0 down); PMID 21722102, 23502766
- MAPK3: ExTRI2; PMID 11043579
- NOTCH1: ExTRI2 (3 up, 0 down); PMID 27384677, 33237585, 24275097
- IL12A: ExTRI2; PMID 31092335
- ASAH1: ExTRI2; PMID 21493710
- LHCGR: ExTRI2 (2 up, 0 down); PMID 35158255, 37992829
- HOTAIR: ExTRI2 (4 up, 0 down); PMID 25928008, 30687231
- BCL2: ExTRI2 (8 up, 2 down); PMID 27607345, 17392161, 24874276, 22219213, 28374135, 24726471, 27407175, 33745261 and 2 more
- RAMP3: ExTRI2; PMID 23674134
- CCN2 (cellular communication network factor 2): ExTRI2 (13 up, 1 down); PMID 25647524, 37749101, 23748028, 29758456, 25672442, 23947803, 22552965, 27384677 and 8 more
- BTC (betacellulin): ExTRI2; PMID 33068422
- ANGPTL4: ExTRI2 (4 up, 0 down); PMID 34773076
- FAP: ExTRI2; PMID 27163843
- SPHK1: ExTRI2 (2 up, 0 down); PMID 26804240
- FOS: ExTRI2 (13 up, 3 down); PMID 20875696, 23748028, 24874276, 30728047, 26526233, 18467434, 25413376, 14632195 and 10 more
- ICAM1: ExTRI2; PMID 23285008
- PAK1: ExTRI2; PMID 26944939
- EPHB2: ExTRI2; PMID 19357782
- CCND2: ExTRI2; PMID 15245432
- NFE2L2: ExTRI2 (3 up, 0 down); PMID 34182071, 32766240
- CAV1: ExTRI2; PMID 21255851
- CCND1: ExTRI2, GOA (4 up, 4 down); PMID 23840305, 31611744, 18467434, 20551055, 26526233, 24874276, 27849354, 16516516
- ESRRA: ExTRI2 (2 up, 0 down); PMID 33061416, 20211987
- TGFA: ExTRI2; PMID 22645130, 22488924
- NEUROG3 (neurogenin 3): ExTRI2; PMID 23545157
- IFNG: ExTRI2; PMID 16428820
- SLC1A2: ExTRI2 (3 up, 0 down); PMID 22645130, 24782323, 22488924
- EZR: ExTRI2; PMID 26850467
- IGFBP1: ExTRI2 (5 up, 0 down); PMID 26690777, 31242463, 28096479
- EGFR: ExTRI2 (19 up, 1 down); PMID 24262995, 19342448, 23163984, 31061445, 33068422, 30889865, 31545985, 22251451 and 12 more
- ABCG2 (ATP binding cassette subfamily G member 2 (JR blood group)): ExTRI2 (2 up, 0 down); PMID 32087276, 27072893
- SLC2A1: ExTRI2 (2 up, 0 down); PMID 33923905, 32757462
- BCL2L2: ExTRI2; PMID 22219213
- CREB1: ExTRI2 (2 up, 0 down); PMID 29885598, 15245432
- RACK1: ExTRI2 (2 up, 0 down); PMID 36113621, 32328699, 34621174
- CD55: ExTRI2 (2 up, 0 down); PMID 31611744
- AVP: ExTRI2; PMID 26200092, 30731078, 19420011
- CYP1B1: ExTRI2; PMID 29290975
- ARHGAP29: ExTRI2; PMID 34454425
- IL1R1: ExTRI2 (2 up, 0 down); PMID 27072893
- MDH2: ExTRI2; PMID 28189066
- AGRP: ExTRI2 (3 up, 0 down); PMID 35569583
- TNFRSF11B: ExTRI2; PMID 25255977
- PTTG1: ExTRI2; PMID 33091936
- KDM1A: ExTRI2; PMID 28098854
- AREG: ExTRI2; PMID 33068422
- MIB1: ExTRI2; PMID 29355558
- IL1B: ExTRI2 (5 up, 3 down); PMID 35729568, 27072893, 28810246, 32272225, 27127723, 33210578
- FBN1 (fibrillin 1): ExTRI2; PMID 27384677
- GDNF: ExTRI2 (2 up, 0 down); PMID 27796870, 26170064
- CLDN1: ExTRI2; PMID 30227306
- BMP6: ExTRI2; PMID 22792339
- SPOP: ExTRI2; PMID 33069770
- EDNRB (endothelin receptor type B): ExTRI2; PMID 36733911
- LOX: ExTRI2; PMID 36142876
- SLC2A2: ExTRI2; PMID 31447779
- EREG (epiregulin): ExTRI2; PMID 33068422
- SYP: ExTRI2; PMID 8089581
- EGR1: ExTRI2 (6 up, 0 down); PMID 22147081, 22552965, 30728047, 27384677
- CACNA1D: ExTRI2 (2 up, 0 down); PMID 27572936, 25805831
- MYOG: ExTRI2; PMID 26359786
- CDKN1A (cyclin dependent kinase inhibitor 1A): ExTRI2, GOA (7 up, 0 down); PMID 23840305, 25275589, 27849354, 37035582, 20203690, 22306083

Repressed targets (81):
- ABCC2 (ATP binding cassette subfamily C member 2): ExTRI2; PMID 24115158, 25813982
- AGT (angiotensinogen): ExTRI2 (1 up, 1 down); PMID 25712524, 30677511
- AGTR1 (angiotensin II receptor type 1): ExTRI2 (0 up, 2 down); PMID 25922871, 29365274
- ANKRD1 (ankyrin repeat domain 1): ExTRI2; PMID 33193095
- ATF6 (activating transcription factor 6): ExTRI2 (0 up, 2 down); PMID 32920550, 33151568
- ATM (ATM serine/threonine kinase): ExTRI2; PMID 29137421
- BBC3 (BCL2 binding component 3): ExTRI2; PMID 33193095
- BCL2L11 (BCL2 like 11): ExTRI2 (0 up, 2 down); PMID 28902352, 33193095
- CCNA1 (cyclin A1): ExTRI2 (0 up, 2 down); PMID 22180637, 22440937, 21703280
- CCNB1 (cyclin B1): ExTRI2, GOA (1 up, 3 down); PMID 23840305, 25893735, 20969598, 22180637, 31950019
- CD34 (CD34 molecule): ExTRI2 (1 up, 1 down); PMID 24894716, 30187340
- CDH1 (cadherin 1): ExTRI2 (2 up, 2 down); PMID 34021926, 37890097, 33425895, 32303124
- CDH2 (cadherin 2): ExTRI2 (1 up, 1 down); PMID 34021926, 33425895
- CDK1 (cyclin dependent kinase 1): ExTRI2 (0 up, 2 down); PMID 25893735
- CERS2 (ceramide synthase 2): ExTRI2 (1 up, 1 down); PMID 25451689, 31082617
- CERS4 (ceramide synthase 4): ExTRI2 (2 up, 1 down); PMID 31082617, 25451689
- CERS5 (ceramide synthase 5): ExTRI2 (1 up, 2 down); PMID 31082617, 25451689
- CERS6 (ceramide synthase 6): ExTRI2 (1 up, 1 down); PMID 31082617, 25451689
- CRP (C-reactive protein): ExTRI2; PMID 31043642
- CXCL8 (C-X-C motif chemokine ligand 8): ExTRI2 (1 up, 4 down); PMID 30385323, 23907016, 37952974
- CYP7A1 (cytochrome P450 family 7 subfamily A member 1): ExTRI2; PMID 32112420
- DDIT3 (DNA damage inducible transcript 3): ExTRI2; PMID 33318078
- EGLN1 (egl-9 family hypoxia inducible factor 1): ExTRI2; PMID 36400971
- EIF2AK3 (eukaryotic translation initiation factor 2 alpha kinase 3): ExTRI2; PMID 32920550
- ERN1 (endoplasmic reticulum to nucleus signaling 1): ExTRI2; PMID 32920550
- FOXO3 (forkhead box O3): ExTRI2 (1 up, 2 down); PMID 30687231, 26470790
- GRIA1 (glutamate ionotropic receptor AMPA type subunit 1): ExTRI2; PMID 37399525
- IL6 (interleukin 6): ExTRI2 (7 up, 14 down); PMID 26888479, 28722236, 30385323, 28466560, 30677511, 31713438, 35729568, 27594673 and 5 more
- ITPR1 (inositol 1,4,5-trisphosphate receptor type 1): ExTRI2; PMID 33151568
- JUN (Jun proto-oncogene, AP-1 transcription factor subunit): ExTRI2 (0 up, 2 down); PMID 18467434
- KISS1R (KISS1 receptor): ExTRI2; PMID 33539880
- LDLR (low density lipoprotein receptor): ExTRI2 (2 up, 2 down); PMID 25395619, 32082252
- LMTK1 (lemur tail kinase 1): ExTRI2; PMID 25751313
- MEF2C (myocyte enhancer factor 2C): ExTRI2; PMID 37739049
- MFN1 (mitofusin 1): ExTRI2; PMID 36584588
- MFN2 (mitofusin 2): ExTRI2; PMID 36584588
- MIR148A (microRNA 148a): ExTRI2 (1 up, 4 down); PMID 25063027, 25928008, 29845209
- MLKL (mixed lineage kinase domain like pseudokinase): ExTRI2 (0 up, 2 down); PMID 34651286
- MMP2 (matrix metallopeptidase 2): ExTRI2 (2 up, 2 down); PMID 27082459, 26526233, 31468104, 36142876
- MYH7 (myosin heavy chain 7): ExTRI2; PMID 36108979
- NCOA2 (nuclear receptor coactivator 2): ExTRI2; PMID 15511221
- NLRP3 (NLR family pyrin domain containing 3): ExTRI2 (1 up, 4 down); PMID 33210578, 35661323, 37966628
- NOS1 (nitric oxide synthase 1): ExTRI2 (0 up, 2 down); PMID 37699381
- NOS2 (nitric oxide synthase 2): ExTRI2 (2 up, 4 down); PMID 33035625, 35729568, 30227089, 30705108
- NOX4 (NADPH oxidase 4): ExTRI2; PMID 31507536
- NPPA (natriuretic peptide A): ExTRI2 (0 up, 3 down); PMID 31092335, 36108979, 30662349
- NPPB (natriuretic peptide B): ExTRI2 (0 up, 2 down); PMID 31092335, 30662349
- NPR2 (natriuretic peptide receptor 2): ExTRI2 (0 up, 2 down); PMID 34571396
- NPY (neuropeptide Y): ExTRI2; PMID 32960947
- PCSK9 (proprotein convertase subtilisin/kexin type 9): ExTRI2 (0 up, 2 down); PMID 25395619
- PIEZO1 (piezo type mechanosensitive ion channel component 1 (Er blood group)): ExTRI2 (0 up, 2 down); PMID 34454425
- PPARGC1A (PPARG coactivator 1 alpha): ExTRI2; PMID 33193095
- PPP1R9B (protein phosphatase 1 regulatory subunit 9B): ExTRI2; PMID 37399525
- PPP3CA (protein phosphatase 3 catalytic subunit alpha): ExTRI2 (2 up, 1 down); PMID 25672442, 33193095
- PRKAA1 (protein kinase AMP-activated catalytic subunit alpha 1): ExTRI2 (0 up, 2 down); PMID 32853745
- PRKAB1 (protein kinase AMP-activated non-catalytic subunit beta 1): ExTRI2 (1 up, 1 down); PMID 37699381
- PTEN (phosphatase and tensin homolog): ExTRI2 (1 up, 2 down); PMID 28189066, 37276925
- PTGS2 (prostaglandin-endoperoxide synthase 2): ExTRI2 (1 up, 2 down); PMID 33035625, 26241029, 30705108, 27072893
- PTPRC (protein tyrosine phosphatase receptor type C): ExTRI2; PMID 27698063
- RAPGEF3 (Rap guanine nucleotide exchange factor 3): ExTRI2; PMID 28278256
- RBP1 (retinol binding protein 1): ExTRI2; PMID 27354813
- RHOA (ras homolog family member A): ExTRI2 (2 up, 5 down); PMID 26785611, 28278256, 25005496, 31991740, 33195261
- RIPK1 (receptor interacting serine/threonine kinase 1): ExTRI2 (0 up, 2 down); PMID 34651286
- RIPK3 (receptor interacting serine/threonine kinase 3): ExTRI2 (0 up, 2 down); PMID 34651286
- RNF130 (ring finger protein 130): ExTRI2; PMID 37699381
- SCARB1 (scavenger receptor class B member 1): ExTRI2; PMID 30354216
- SELE (selectin E): ExTRI2; PMID 16644474
- SERPINE1 (serpin family E member 1): ExTRI2; PMID 37093686
- SLC6A12 (solute carrier family 6 member 12): ExTRI2; PMID 27608844
- SLC7A1 (solute carrier family 7 member 1): ExTRI2; PMID 30187340
- SNAI1 (snail family transcriptional repressor 1): ExTRI2 (1 up, 1 down); PMID 37335164, 33425895
- SPP1 (secreted phosphoprotein 1): ExTRI2 (1 up, 1 down); PMID 27354813, 32440148
- TGFB1 (transforming growth factor beta 1): ExTRI2 (1 up, 2 down); PMID 34803680, 37055842
- TLR4 (toll like receptor 4): ExTRI2 (0 up, 3 down); PMID 20654686, 30001721
- TNF (tumor necrosis factor): ExTRI2 (4 up, 4 down); PMID 30677511, 30705108, 24376635, 28810246, 32272225, 27127723
- TRPA1 (transient receptor potential cation channel subfamily A member 1): ExTRI2; PMID 37452499
- TRPV1 (transient receptor potential cation channel subfamily V member 1): ExTRI2; PMID 37452499
- TSLP (thymic stromal lymphopoietin): ExTRI2; PMID 32303124
- UCP1 (uncoupling protein 1): ExTRI2; PMID 35592783
- VCAM1 (vascular cell adhesion molecule 1): ExTRI2 (1 up, 1 down); PMID 16644474, 23285008
- VEGFA (vascular endothelial growth factor A): ExTRI2 (8 up, 6 down); PMID 26415222, 29212519, 23947803, 24894716, 27311857, 29137421, 30405852, 27836733

Targets with no sign in the literature, given a positive sign by the database's default rules (43):
- ABCB11 (ATP binding cassette subfamily B member 11): ExTRI2; PMID 24115158
- ADRB1 (adrenoceptor beta 1): ExTRI2; PMID 23110207
- ASNS (asparagine synthetase (glutamine-hydrolyzing)): ExTRI2; PMID 37205388
- BRCA2 (BRCA2 DNA repair associated): ExTRI2; PMID 9209312
- CALM1 (calmodulin 1): ExTRI2; PMID 26987903
- CASP3 (caspase 3): ExTRI2; PMID 27407175
- CCR1 (C-C motif chemokine receptor 1): ExTRI2; PMID 21994003
- CCR3 (C-C motif chemokine receptor 3): ExTRI2; PMID 21994003
- CDX2 (caudal type homeobox 2): ExTRI2; PMID 37821557
- CFL1 (cofilin 1): ExTRI2; PMID 32361597
- CGB5 (chorionic gonadotropin subunit beta 5): ExTRI2; PMID 37506871
- CMA1 (chymase 1): ExTRI2; PMID 25712524
- CPT1A (carnitine palmitoyltransferase 1A): ExTRI2; PMID 34600017
- CPT2 (carnitine palmitoyltransferase 2): ExTRI2; PMID 34600017
- CYP11A1 (cytochrome P450 family 11 subfamily A member 1): ExTRI2; PMID 30149370
- DAPK1 (death associated protein kinase 1): ExTRI2; PMID 22492045
- DLL1 (delta like canonical Notch ligand 1): ExTRI2; PMID 35216398
- DLL4 (delta like canonical Notch ligand 4): ExTRI2; PMID 35216398
- FANCG (FA complementation group G): ExTRI2; PMID 9209312
- GAD1 (glutamate decarboxylase 1): ExTRI2; PMID 37699381
- GCG (glucagon): ExTRI2; PMID 22306576
- GLUL (glutamate-ammonia ligase): ExTRI2; PMID 31931041
- GRIN2A (glutamate ionotropic receptor NMDA type subunit 2A): ExTRI2; PMID 33314369
- HMGCR (3-hydroxy-3-methylglutaryl-CoA reductase): ExTRI2; PMID 30149370
- JAG1 (jagged canonical Notch ligand 1): ExTRI2; PMID 29899833, 35216398
- LIPE (lipase E, hormone sensitive type): ExTRI2; PMID 30149370
- MIR145 (microRNA 145): ExTRI2; PMID 31043642
- MIR592 (microRNA 592): ExTRI2; PMID 31043642
- NOTCH4 (notch receptor 4): ExTRI2; PMID 29899833
- NR3C2 (nuclear receptor subfamily 3 group C member 2): ExTRI2; PMID 28348113
- OXT (oxytocin/neurophysin I prepropeptide): ExTRI2; PMID 19420011
- PLAUR (plasminogen activator, urokinase receptor): ExTRI2; PMID 19395996
- PRKAA2 (protein kinase AMP-activated catalytic subunit alpha 2): ExTRI2; PMID 38134189
- QKI (QKI, KH domain containing RNA binding): ExTRI2; PMID 33237585
- REN (renin): ExTRI2; PMID 19372194
- RUNX1 (RUNX family transcription factor 1): ExTRI2; PMID 26030000
- SCD (stearoyl-CoA desaturase): ExTRI2; PMID 34600017
- SLC12A3 (solute carrier family 12 member 3): ExTRI2; PMID 31253651
- SREBF2 (sterol regulatory element binding transcription factor 2): ExTRI2; PMID 34600017
- STIM1 (stromal interaction molecule 1): ExTRI2; PMID 28935720
- STYK1 (STY kinase 1): ExTRI2; PMID 19845955
- TSPO (translocator protein): ExTRI2; PMID 33345973, 30149370
- USF2 (upstream transcription factor 2, c-fos interacting): ExTRI2; PMID 26453052
